Organism: Enterococcus faecalis V583
EC: 3.4.24.30
Specific function: Metalloprotease capable of the hydrolysis of insoluble hydrophobic substrates. Hydrolyzes azocoll and gelatin and, at a lower rate, soluble and insoluble collagens. Does not cleave short synthetic peptides. Preferentially hydrolyzes the 24-Phe-|-Phe-25 bond in the insulin B-chain, followed by the 5-His-|-Leu-6 bond. Inactivates endothelin-1, primarily by cleavage of the 5-Ser-|-Leu-6 and 16-His-|-Leu-17 bonds. Hydrolyzes the alpha chain of C3 to generate a C3b-like protein. Inhibits complement-mediated hemolysis and opsinization of bacteria. Hydrolyzes the insect antimicrobial peptide cecropin. Decreases the length of E.faecalis chains via the activation of autolysin. Degrades polymerized fibrin.
Domains: FTP (PF07504), Peptidase_M4 (PF01447), Peptidase_M4_C (PF02868)

Associated metabolites
Fibrin

Pathways
Quorum sensing (map02024)

Gene Ontology
Cellular component: extracellular region
Molecular function: metalloendopeptidase activity; metal ion binding

References
PMID 12663927, PMID 1846126, PMID 16232519, PMID 17261598, PMID 2536744, PMID 8179636, PMID 12775699

Protein: Gelatinase (gene GELE, UniProt Q833V7, HMDBP13412); also called Coccolysin